A KEGG ortholog group

Functional classification:
* KEGG Orthology (KO) > Brite Hierarchies > Protein families: metabolism > Peptidases and inhibitors
* Peptidases and inhibitors > Peptidase inhibitors > Family I17: WAP-type family

Name of this ortholog: WAP four-disulfide core domain protein 3
KEGG ortholog K23637
Symbol: WFDC3

Genes in model organisms:
* Homo sapiens (human): WFDC3
* Mus musculus (house mouse): Wfdc3
* Rattus norvegicus (rat): Wfdc3

Cross-references:
* GO: 0004867

References:
* Clauss A et al. A locus on human chromosome 20 contains several genes expressing protease inhibitor domains with homology to whey acidic protein. Biochem J 368:233-42 (2002) doi:10.1042/BJ20020869
